A compound

Properties:
  Formula: C15H25NO5
  Exact mass: 299.1733
  Mol weight: 299.36

Classification:
  Phytochemical compounds > Alkaloids > Alkaloids derived from ornithine > Pyrrolizidine alkaloids

This compound is Rinderine.
KEGG compound C10378
Also called: 9-(+)-Trachelanthylheliotridine

Cross-references:
  CAS: 6029-84-1
  PubChem: 12564
  KNApSAcK: C00002111
  NIKKAJI: J15.720A
